Organism: Brucella anthropi (strain ATCC 49188 / DSM 6882 / CCUG 24695 / JCM 21032 / LMG 3331 / NBRC 15819 / NCTC 12168 / Alc 37) (Ochrobactrum anthropi)

Sub-pathway: protein N(6)-(lipoyl)lysine from octanoyl-[acyl-carrier-protein]
Step 2 of 2: Lipoyl synthase, gene lipA (Oant_2065), UniProt A6X0M7, EC 2.8.1.8
  [[Fe-S] cluster scaffold protein carrying a second [4Fe-4S](2+) cluster] + N(6)-octanoyl-L-lysyl-[protein] + 2 oxidized [2Fe-2S]-[ferredoxin] + 2 S-adenosyl-L-methionine + 4 H(+) = [[Fe-S] cluster scaffold protein] + N(6)-[(R)-dihydrolipoyl]-L-lysyl-[protein] + 4 Fe(3+) + 2 hydrogen sulfide + 2 5'-deoxyadenosine + 2 L-methionine + 2 reduced [2Fe-2S]-[ferredoxin] [RHEA:16585]
  Cofactors: [4Fe-4S] cluster
  Location: Cytoplasm
  Function: Catalyzes the radical-mediated insertion of two sulfur atoms into the C-6 and C-8 positions of the octanoyl moiety bound to the lipoyl domains of lipoate-dependent enzymes, thereby converting the octanoylated domains into lipoylated derivatives.
  Evidence for the pathway: by sequence model

Pathway: protein lipoylation via endogenous pathway (protein modification) in Brucella anthropi (strain ATCC 49188 / DSM 6882 / CCUG 24695 / JCM 21032 / LMG 3331 / NBRC 15819 / NCTC 12168 / Alc 37) (Ochrobactrum anthropi).
